# E3 ubiquitin-protein ligase RNF168
KEGG ortholog K20779
Symbol: RNF168
EC: 2.3.2.31

[Pathways]
  Homologous recombination (map03440)

[Diseases]
  RIDDLE syndrome (H00962)

[Functional classification]
  KEGG Orthology (KO) > Brite Hierarchies > Protein families: genetic information processing > Ubiquitin system
  KEGG Orthology (KO) > Brite Hierarchies > Protein families: genetic information processing > DNA repair and recombination proteins
  Enzymes > 2. Transferases > 2.3  Acyltransferases > 2.3.2  Aminoacyltransferases > 2.3.2.31  RBR-type E3 ubiquitin transferase
  Ubiquitin system > Ubiquitin ligases (E3) > Single Ring-finger type E3 > RBR proteins
  DNA repair and recombination proteins > Eukaryotic type > DSBR (double strand breaks repair) > Other DSBR factors > Ubiquitin ligases

[Genes in model organisms]
  Homo sapiens (human): RNF168
  Mus musculus (house mouse): Rnf168
  Rattus norvegicus (rat): 102557137, Rnf168
  Danio rerio (zebrafish): rnf168

[Cross-references]
  GO: 0070530

[References]
  Pinato S et al. RNF168, a new RING finger, MIU-containing protein that modifies chromatin by ubiquitination of histones H2A and H2AX. BMC Mol Biol 10:55 (2009) PMID:19500350
